Pathway figure: Regulatory effects of MDM2 on NFKB and p53 signaling pathways
Paper: p53-Independent Roles of MDM2 in NF-κB Signaling: Implications for Cancer Therapy, Wound Healing, and Autoimmune Diseases. Dana Thomasova, et al. Neoplasia. 2012 Dec;14(12):1097-1101. PMC3540936, F1
Text mining of the figure suggests these Homo sapiens genes: TLR2, REL, TLR9, TLR10, TLR8, NFKB2, TLR5, TLR4, TLR3, TLR1, TLR6, MDM2, TLR7, IKBKG, NFKB1, RELB, RELA, NFKBIA, TP53, CHUK, IKBKB

Caption: Regulatory effects of MDM2 on NF-κB and p53 signaling pathways. MDM2 negatively regulates p53 in at least three different ways, i.e., 1) MDM2 functions as the E3 ubiquitin ligase promoting ubiquitin-dependent proteasomal degradation of p53; 2) MDM2 facilitates nuclear export of p53 into the cell cytoplasm, moving p53 away from its site of action; 3) MDM2 directly interacts with the p53 transcription activation domain, thus inhibiting p53 transcriptional activity; and 4) MDM2 activates the NF-κB signaling pathway by enhancing the transcription of NF-κB/p65 but also acts as a non-redundant co-transcription factor for NF-κB target genes.
